Organism: Mus musculus
Source: miRTarBase
Content: experimentally tested microRNA to target interactions; genes are those of the organism named

Weak evidence from HITS-CLIP聽, PMID 24038734 (1):
- Ankrd69 (ankyrin repeat domain 69)

microRNA: hsa-miR-8082
